CMP-3-deoxy-D-manno-octulosonate biosynthesis in Vibrio cholerae serotype O1 (strain M66-2)

Class: Nucleotide-sugar biosynthesis

Sub-pathway: CMP-3-deoxy-D-manno-octulosonate from 3-deoxy-D-manno-octulosonate and CTP
Step 1 of 1: 3-deoxy-manno-octulosonate cytidylyltransferase, gene kdsB (VCM66_1799), UniProt C3LNH9, EC 2.7.7.38
  3-deoxy-alpha-D-manno-oct-2-ulosonate + CTP = CMP-3-deoxy-beta-D-manno-octulosonate + diphosphate [RHEA:23448]
  Location: Cytoplasm
  Function: Activates KDO (a required 8-carbon sugar) for incorporation into bacterial lipopolysaccharide in Gram-negative bacteria.
  Evidence for the pathway: by sequence model
